parkeol biosynthesis (MetaCyc pathway; reactions matched in BKMS-react)

- parkeol synthase (EC 5.4.99.47): (3S)-2,3-epoxy-2,3-dihydrosqualene = parkeol
   note: natural substrates
   ids: MetaCyc RXN-12842; BRENDA BR49791
Gene names in square brackets are Swiss-Prot proteins with that EC number.